EC 1.14.13.250: nitrosourea synthase (BRENDA)
MetaCyc pathways: streptozotocin biosynthesis

Protein in Streptomyces achromogenes subsp. streptozoticus: sznF (A0A411MR89) [He 2019, Ng 2019]
Natural substrates and products in Streptomyces achromogenes subsp. streptozoticus: Ndelta,Nomega-dihydroxy-Nomega-methyl-L-arginine + O2 -> Ndelta-hydroxy-Nomega-methyl-Nomega-nitroso-L-citrulline + H2O [He 2019, Ng 2019]; Ndelta-hydroxy-Nomega-methyl-L-arginine + NADH + H+ + O2 -> Ndelta,Nomega-dihydroxy-Nomega-methyl-L-arginine + NAD+ + H2O [He 2019, Ng 2019]; Nomega-methyl-L-arginine + 2 NADH + 2 H+ + 3 O2 -> Ndelta-hydroxy-Nomega-methyl-Nomega-nitroso-L-citrulline + 2 NAD+ + 3 H2O [He 2019, Ng 2019]; Nomega-methyl-L-arginine + NADH + H+ + O2 -> Ndelta-hydroxy-Nomega-methyl-L-arginine + NAD+ + H2O [He 2019, Ng 2019]; SznF activity requires FeII, oxygen and external reductants. L-arginine is not accepted as a substrate [Ng 2019]
Metals and ions in Streptomyces achromogenes subsp. streptozoticus: Iron (StzF is a nonheme iron-dependent enzyme, containing 0.93 mol iron per mol of enzyme) [He 2019]; Iron (recombinant protein purified aerobically contains around 0.9 Fe per monomer) [Ng 2019]
Function in Streptomyces achromogenes subsp. streptozoticus: metabolism (the N-nitroso group of drug streptozocin stems from the biosynthetic reassembly of L-arginine, with the guanidino nitrogens forming a nitrogen-nitrogen bond. Free L-arginine is N-methylated by StzE to give Nomega-monomethyl-L-arginine. This product is then oxidized by StzF generating a urea compound and NO) [He 2019]; metabolism (SznF catalyzes the oxidative rearrangement of a guanidine group to an N-nitrosourea in a reaction dependent on both non-haem iron and oxygen. The two metallocofactors of SznF are functionally distinct, with the central domain catalyzing two sequential N-hydroxylations of L-N-methylarginine and the cupin domain enabling oxidative rearrangement and N-N bond formation to yield the N-nitrosourea product) [Ng 2019]; physiological function (sznF is involved in the biosynthesis of streptozotocin, SznF catalyzes an oxidative rearrangement of the guanidine group of Nomega-methyl-L-arginine to generate an N-nitrosourea product using two separate active sites that promote distinct steps in this transformation using different iron-containing metallocofactors. Knockout of SznF abolishes the production of streptozotocin) [Ng 2019]
Variants in Streptomyces achromogenes subsp. streptozoticus: D214A/E215A H311A (modification in putative iron-chelating residues, iron content of protein decreases to 0.4 mol per mol of protein) [He 2019]; H311A (modification in putative iron-chelating residue, iron content of protein decreases to 0.4 mol per mol of protein) [He 2019]; H318A (modification in putative iron-chelating residue, iron content of protein decreases to 0.4 mol per mol of protein) [He 2019]; D315A (complete loss of activity) [Ng 2019]; E215A (complete loss of activity) [Ng 2019]; E281A (complete loss of activity) [Ng 2019]; H225A (complete loss of activity) [Ng 2019]; H311A (complete loss of activity) [Ng 2019]; H318A (complete loss of activity) [Ng 2019]; H407A/H409A/H448A (variant accumulates intermediate Ndelta,Nomega-dihydroxy-Nomega-methyl-L-arginine but does not generate the final product) [Ng 2019]
pH range in Streptomyces achromogenes subsp. streptozoticus: 3-8 [He 2019]; 9 (loss of activity above) [He 2019]
Crystal structure in Streptomyces achromogenes subsp. streptozoticus: structure of the selenomethionine derivative, to 2.08 A resolution shows a dimer with three distinct domains [Ng 2019]
Cloning in Streptomyces achromogenes subsp. streptozoticus: expression in Escherichia coli [He 2019, Ng 2019]
Names used in Streptomyces achromogenes subsp. streptozoticus: StzF [He 2019, Ng 2019]; sznF [Ng 2019]

References:
[He 2019] He, H.; Henderson, A.; Du, Y.; Ryan, K. Two-enzyme pathway links L-arginine to nitric oxide in N-nitroso biosynthesis (2019), J. Am. Chem. Soc., 141, 4026-4033 .
[Ng 2019] Ng, T.; Rohac, R.; Mitchell, A.; Boal, A.; Balskus, E. An N-nitrosating metalloenzyme constructs the pharmacophore of streptozotocin (2019), Nature, 566, 94-99 .